Curated chemical-gene interactions, Comparative Toxicogenomics Database
Organism: Mus musculus

Interactions in context:
- NCEH1 protein inhibits the reaction [[Chlorpyrifos metabolite co-treated with the compound] results in increased abundance of Platelet Activating Factor] (PMID 18164358)

Effects on cell and tissue processes:
- [[Glucose co-treated with imeglimin] affects pyrimidine nucleotide metabolic process] which results in increased abundance of the compound, in Islets of Langerhans (PMID 40638403)
- [Podophyllotoxin affects pyrimidine nucleotide metabolic process] which results in increased abundance of the compound, in Heart (PMID 39706312)
- [triptolide affects regulation of metabolic process] which results in increased abundance of the compound, in Liver (PMID 32835833)
- [furan affects xenobiotic metabolic process] which results in decreased abundance of the compound, in Liver (PMID 32251705)
- rhodioloside inhibits the reaction [[furan affects xenobiotic metabolic process] which results in decreased abundance of the compound], in Liver (PMID 32251705)

Compound: Cytidine Diphosphate Choline (MeSH D003566)
